# RFXAP (regulatory factor X associated protein)

Organism: Homo sapiens
Source: CollecTRI
Content: signed transcription factor to target gene interactions collected from curated and text-mined resources

Targets with no sign in the literature, counted as activated by default (18):
- HLA-DRB1 (major histocompatibility complex, class II, DR beta 1): TRRUST; PMID 11258423, 18723135
- HLA-DRB5 (major histocompatibility complex, class II, DR beta 5): TRRUST; PMID 11258423
- HLA-DQB2 (major histocompatibility complex, class II, DQ beta 2): TRRUST; PMID 11258423
- HLA-DRB3 (major histocompatibility complex, class II, DR beta 3): TRRUST; PMID 11258423
- HLA-DRA (major histocompatibility complex, class II, DR alpha): TRRUST; PMID 11258423
- HLA-DRB4 (major histocompatibility complex, class II, DR beta 4): TRRUST; PMID 11258423
- HLA-DOB (major histocompatibility complex, class II, DO beta): TRRUST; PMID 11258423
- HLA-DQA2 (major histocompatibility complex, class II, DQ alpha 2): TRRUST; PMID 11258423
- HLA-DOA (major histocompatibility complex, class II, DO alpha): TRRUST; PMID 11258423
- HLA-DQA1 (major histocompatibility complex, class II, DQ alpha 1): TRRUST; PMID 11258423
- HLA-DMB (major histocompatibility complex, class II, DM beta): TRRUST; PMID 11258423
- HLA-DQB1 (major histocompatibility complex, class II, DQ beta 1): TRRUST; PMID 11258423, 18723135
- SMARCA4 (SWI/SNF related BAF chromatin remodeling complex subunit ATPase 4): ExTRI; PMID 15781111
- HLA-DMA (major histocompatibility complex, class II, DM alpha): TRRUST; PMID 11258423
- HLA-DPB1 (major histocompatibility complex, class II, DP beta 1): TRRUST; PMID 11258423
- HLA-DPA1 (major histocompatibility complex, class II, DP alpha 1): TRRUST; PMID 11258423
- HLA-E (major histocompatibility complex, class I, E): ExTRI, NTNU curated; PMID 10779326, 11258423, 12618906, 9118943, 9806546
- CIITA (class II major histocompatibility complex transactivator): ExTRI; PMID 11258423, 12618906, 15781111
